MNXR156439: Exchange of Allopregnanolone

Reaction: 3alpha-hydroxy-5alpha-pregnan-20-one (MNXM734600) [side 1] = 3alpha-hydroxy-5alpha-pregnan-20-one (MNXM734600) [side 2]
Mass and charge balanced. Transport between compartments.
Compounds:
- 3alpha-hydroxy-5alpha-pregnan-20-one (MNXM734600; chebi:50169), C21H34O2, charge 0, SMILES CC(=O)[C@H]1CC[C@H]2[C@@H]3CC[C@H]4C[C@H](O)CC[C@]4(C)[C@H]3CC[C@]12C

The same reaction in each source database:
- BiGG EX_CE2211_e (Exchange of Allopregnanolone): Allopregnanolone [model boundary] = Allopregnanolone [extracellular]
